Laminin-311 complex variant A
Organism: Homo sapiens
Complex Portal accession: CPX-1775
Also called: LM-3A11; LM-6A; LM-311; Laminin-6 complex
Assembly: Heterotrimer.

Major component of basment membranes which binds to cells via a high affinity, cell-surface receptor. Role in the attachment, migration and organization of cells into tissues during embryonic development by interacting with other extracellular matrix components. Assembles into fibrils in a process which requires GTPase activity and the involvement of the actin network.

Properties: Complex glycoprotein, consisting of three different polypeptide chains (alpha, beta, gamma), which are bound to each other by disulfide bonds into a cross-shaped molecule comprising one long and three short arms with globules at each end.

Gene Ontology: laminin-6 complex (GO:0005611); extracellular matrix structural constituent (GO:0005201); regulation of cell migration (GO:0030334); regulation of embryonic development (GO:0045995); regulation of cell adhesion (GO:0030155)

Components:
LAMB1 (Laminin subunit beta-1, UniProt P07942), 1 copy
LAMC1 (Laminin subunit gamma-1, UniProt P11047), 1 copy
LAMA3 (Laminin subunit alpha-3, UniProt Q16787-1), 1 copy

hu.MAP: huMAP3_01175.1
Evidence: biological system reconstruction evidence based on inference from background scientific knowledge used in manual assertion (ECO:0005547)
References: PMID 17453709